CEL
Organism: Homo sapiens
Protein name: Bile salt-activated lipase

Receptors in cell-cell communication lists:
CXCR4 (C-X-C chemokine receptor type 4): listed by Baccin 2019 (via LIANA), CellTalkDB, Cellinker (via LIANA), ConnectomeDB2025, EMBRACE (via LIANA), LIANA consensus, LRdb, NicheNet v2, OmniPath ligrecextra, Ramilowski 2015, connectomeDB2020, iTALK; secreted ligand; inferred from the human pair; literature supported; PMID 18037996
RORA (Nuclear receptor ROR-alpha): listed by OmniPath ligrecextra; PMID 12467577
RORC (Nuclear receptor ROR-gamma): listed by OmniPath ligrecextra